BAFF

Ligands:
Approved drug: belimumab (antibody, binding, selective; pEC50 10.6; human; PMID 14613291)
Approved drug: telitacicept (fusion protein, binding; human; PMID 34519594)
tabalumab (antibody, binding; pKd 8.0; human)
tibulizumab (antibody, binding, selective; pKd 10.2; human)
povetacicept (fusion protein, binding, selective; pKd 10.2; human; PMID 36705554)